RINL
Organism: Homo sapiens
Identifier: Q6ZS11
Protein name: Ras and Rab interactor-like protein

Regulation collected from pathway and interaction resources:
AR (Androgen receptor) regulates transcription of RINL [HTRIdb; PMID 20610535]

Intercellular roles and location: intracellular